Reaction: N-Acetylgalactosamine + Globoside <-> H2O + N-Acetyl-D-galactosaminyl-N-Acetyl-D-galactosaminyl-1,3-D-galactosyl-1,4-D-galactosyl-1,4-D-glucosylceramide (SABIO-RK)

Homo sapiens: alpha-N-acetylgalactosaminidase (EC 3.2.1.49).
  - N-Acetyl-D-galactosaminyl-N-Acetyl-D-galactosaminyl-1,3-D-galactosyl-1,4-D-galactosyl-1,4-D-glucosylceramide + H2O => N-Acetylgalactosamine + Globoside; rate law Michaelis-Menten; pH 3.9, 37 °C; Vmax 4.5e-06 ± 1.667e-07 mol s^-1 g^-1, concentration(N-Acetyl-D-galactosaminyl-N-Acetyl-D-galactosaminyl-1,3-D-galactosyl-1,4-D-galactosyl-1,4-D-glucosylceramide) 6e-05 to 0.004 M, Km(N-Acetyl-D-galactosaminyl-N-Acetyl-D-galactosaminyl-1,3-D-galactosyl-1,4-D-galactosyl-1,4-D-glucosylceramide) 0.00059 ± 5e-05 M